Kinetic measurements of one enzymatic reaction
Rattus norvegicus: aspartate transaminase (EC 2.6.1.1).
  forward direction; rate law Ping Pong Bi Bi; recombinant; pH 8.6; concentration(3-Sulfino-L-alanine) 0.0008 to 0.01 M, concentration(2-Oxoglutarate) 0.0002 to 0.005 M, Ki(2-Oxoglutarate) 0.0025 M, Km(2-Oxoglutarate) 0.00114 M, Km(3-Sulfino-L-alanine) 0.00336 M, Ki(3-Sulfino-L-alanine) 0.026 M, Vmax 0.01188 katal g^-1
  forward direction; rate law Ping Pong Bi Bi; recombinant; pH 8.6; Km(3-Sulfino-L-alanine) 0.0226 M, Km(2-Oxoglutarate) 0.00103 M, concentration(2-Oxoglutarate) 6e-05 to 0.00075 M, Ki(3-Sulfino-L-alanine) 0.0051 M, concentration(3-Sulfino-L-alanine) 0.0008 to 0.0075 M, Ki(2-Oxoglutarate) 0.00096 M, Vmax 0.03 katal g^-1

Reaction: 2-Oxoglutarate + 3-Sulfino-L-alanine <-> Glutamate + 3-Sulfinylpyruvate (SABIO-RK)